A human disease entry

Pathogens
Bordetella holmesii

Name of this disease: Bordetella holmesii infection
KEGG disease H01084
Category: Bacterial infectious disease

Bordetella holmesii is a fastidious asaccharolytic oxidase-negative gram-negative bacterium closely related to B. pertussis. It has been reported as a rare cause of bacteremia, pertussis-like respiratory tract infection, and endocarditis predominantly in patients with anatomical or functional asplenia.

Classification
Genome-based classification of infectious diseases > Bacterial infections > Infections caused by beta proteobacteria

Cross-references
MeSH: D001885

References
Mooi FR et al. Characterization of Bordetella holmesii isolates from patients with pertussis-like illness in the Netherlands. FEMS Immunol Med Microbiol 64:289-91 (2012) doi:10.1111/j.1574-695X.2011.00911.x
Barrado L et al. [Bordetella holmesii bacteremia in a child with sickle cell disease]. Enferm Infecc Microbiol Clin 29:779-80 (2011) doi:10.1016/j.eimc.2011.05.003
Moissenet D et al. Septic arthritis caused by Bordetella holmesii in an adolescent with chronic haemolytic anaemia. J Med Microbiol 60:1705-7 (2011) doi:10.1099/jmm.0.033829-0
Panagopoulos MI et al. Bordetella holmesii bacteremia in asplenic children: report of four cases initially misidentified as Acinetobacter lwoffii. J Clin Microbiol 48:3762-4 (2010) doi:10.1128/JCM.00595-10
Dorbecker C et al. Community-acquired pneumonia due to Bordetella holmesii in a patient with frequently relapsing nephrotic syndrome. J Infect 54:e203-5 (2007) doi:10.1016/j.jinf.2006.11.004
